Left side:
- dodecanoyl-CoA [lauroyl-CoA(4−)]: CHEBI:57375; formula C33H54N7O17P3S, charge -4; SMILES CCCCCCCCCCCC(=O)SCCNC(=O)CCNC(=O)[C@H](O)C(C)(C)COP(=O)([O-])OP(=O)([O-])OC[C@H]1O[C@@H](n2cnc3c(N)ncnc32)[C@H](O)[C@@H]1OP(=O)([O-])[O-]
- oxidized [electron-transfer flavoprotein]: GENERIC:10685; reactive part FAD (CHEBI:57692)
- H(+) [hydron]: CHEBI:15378; formula H, charge 1; SMILES [H+]
Right side:
- (2E)-dodecenoyl-CoA [trans-dodec-2-enoyl-CoA(4−)]: CHEBI:57330; formula C33H52N7O17P3S, charge -4; SMILES CCCCCCCCC/C=C/C(=O)SCCNC(=O)CCNC(=O)[C@H](O)C(C)(C)COP(=O)([O-])OP(=O)([O-])OC[C@H]1O[C@@H](n2cnc3c(N)ncnc32)[C@H](O)[C@@H]1OP(=O)([O-])[O-]
- reduced [electron-transfer flavoprotein]: GENERIC:10686; reactive part FADH2 (CHEBI:58307)
Reaction SMILES (left to right): CCCCCCCCCCCC(=O)SCCNC(=O)CCNC(=O)[C@H](O)C(C)(C)COP(=O)([O-])OP(=O)([O-])OC[C@H]1O[C@@H](N2C=NC3=C2N=CN=C3N)[C@H](O)[C@@H]1OP(=O)([O-])[O-].CC1=CC2=C(C=C1C)N(C[C@H](O)[C@H](O)[C@H](O)COP(=O)([O-])OP(=O)([O-])OC[C@H]1O[C@@H](N3C=NC4=C3N=CN=C4N)[C@H](O)[C@@H]1O)C1=NC(=O)[N-]C(=O)C1=N2.[H+]>>CCCCCCCCC/C=C/C(=O)SCCNC(=O)CCNC(=O)[C@H](O)C(C)(C)COP(=O)([O-])OP(=O)([O-])OC[C@H]1O[C@@H](N2C=NC3=C2N=CN=C3N)[C@H](O)[C@@H]1OP(=O)([O-])[O-].CC1=CC2=C(C=C1C)N(C[C@H](O)[C@H](O)[C@H](O)COP(=O)([O-])OP(=O)([O-])OC[C@H]1O[C@@H](N3C=NC4=C3N=CN=C4N)[C@H](O)[C@@H]1O)C1=C(N2)C(=O)NC(=O)N1
Status: approved, chemically balanced.

Enzymes curated in Swiss-Prot (22 proteins, 9 organisms):
- Homo sapiens (Human): ACADM, Medium-chain specific acyl-CoA dehydrogenase, mitochondrial (P11310; physiological direction left-to-right; experimental; PMID:21237683, PMID:8823175); ACADL, Long-chain specific acyl-CoA dehydrogenase, mitochondrial (P28330; physiological direction left-to-right; experimental; PMID:21237683, PMID:32389575, PMID:8823175); ACADVL, Very long-chain acyl-CoA dehydrogenase, mitochondrial (P49748; physiological direction left-to-right; experimental; PMID:21237683, PMID:9839948); ACAD9, Complex I assembly factor ACAD9, mitochondrial (Q9H845; physiological direction left-to-right; curator inference; PMID:16020546, PMID:17564966)
- Mycobacterium tuberculosis (strain ATCC 25618 / H37Rv): fadE5, Broad-specificity linear acyl-CoA dehydrogenase FadE5 (O53666; experimental; PMID:32601219)
- Mycolicibacterium smegmatis (strain ATCC 700084 / mc(2)155) (Mycobacterium smegmatis): fadE5, Broad-specificity linear acyl-CoA dehydrogenase FadE5 (Q3L887; experimental; PMID:32601219)
- Rattus norvegicus (Rat): Acad9, Complex I assembly factor ACAD9, mitochondrial (B1WC61; physiological direction left-to-right; by similarity); Acadm, Medium-chain specific acyl-CoA dehydrogenase, mitochondrial (P08503; physiological direction left-to-right; experimental; PMID:3968063); Acadl, Long-chain specific acyl-CoA dehydrogenase, mitochondrial (P15650; physiological direction left-to-right; experimental; PMID:3968063); Acadvl, Very long-chain specific acyl-CoA dehydrogenase, mitochondrial (P45953; physiological direction left-to-right; experimental; PMID:1730632)
- Bos taurus (Bovine): ACADVL, Very long-chain specific acyl-CoA dehydrogenase, mitochondrial (P48818; physiological direction left-to-right; by similarity); ACADM, Medium-chain specific acyl-CoA dehydrogenase, mitochondrial (Q3SZB4; physiological direction left-to-right; by similarity)
- Macaca fascicularis (Crab-eating macaque) (Cynomolgus monkey): ACADL, Long-chain specific acyl-CoA dehydrogenase, mitochondrial (Q60HI0; physiological direction left-to-right; by similarity); ACADVL, Very long-chain specific acyl-CoA dehydrogenase, mitochondrial (Q8HXY7; physiological direction left-to-right; by similarity); ACADM, Medium-chain specific acyl-CoA dehydrogenase, mitochondrial (Q8HXY8; physiological direction left-to-right; by similarity)
- Mus musculus (Mouse): Acadm, Medium-chain specific acyl-CoA dehydrogenase, mitochondrial (P45952; physiological direction left-to-right; by similarity); Acadvl, Very long-chain specific acyl-CoA dehydrogenase, mitochondrial (P50544; physiological direction left-to-right; by similarity); Acadl, Long-chain specific acyl-CoA dehydrogenase, mitochondrial (P51174; physiological direction left-to-right; by similarity); Acad9, Complex I assembly factor ACAD9, mitochondrial (Q8JZN5; physiological direction left-to-right; by similarity)
- Pan troglodytes (Chimpanzee): ACADM, Medium-chain specific acyl-CoA dehydrogenase, mitochondrial (A5A6I0; physiological direction left-to-right; by similarity)
- Sus scrofa (Pig): ACADM, Medium-chain specific acyl-CoA dehydrogenase, mitochondrial (P41367; physiological direction left-to-right; by similarity); ACADL, Long-chain specific acyl-CoA dehydrogenase, mitochondrial (P79274; physiological direction left-to-right; by similarity)

Literature: PMID:8823175, PMID:21237683

These participants make up RHEA:47296: dodecanoyl-CoA + oxidized [electron-transfer flavoprotein] + H(+) = (2E)-dodecenoyl-CoA + reduced [electron-transfer flavoprotein]
Gene Ontology function: GO:0070991 medium-chain fatty acyl-CoA dehydrogenase activity
Cross-references: MetaCyc RXN-14262
Specific form of: a medium-chain 2,3-saturated fatty acyl-CoA + oxidized [electron-transfer flavoprotein] + H(+) = a medium-chain (2E)-enoyl-CoA + reduced [electron-transfer flavoprotein] (RHEA:14477)
